Fatty acid beta-oxidation in Salmonella choleraesuis (strain SC-B67)

Class: Lipid metabolism

Member: 3-ketoacyl-CoA thiolase, gene fadA (SCH_3879), UniProt Q57HM7, EC 2.3.1.16
  an acyl-CoA + acetyl-CoA = a 3-oxoacyl-CoA + CoA [RHEA:21564]
  Location: Cytoplasm
  Evidence for the pathway: by sequence model
Member: Fatty acid oxidation complex subunit alpha, gene fadB (SCH_3880), UniProt Q57HM6, EC 4.2.1.17, 5.1.2.3, 5.3.3.8, 1.1.1.35
  a (3S)-3-hydroxyacyl-CoA + NAD(+) = a 3-oxoacyl-CoA + NADH + H(+) [RHEA:22432]
  a (3S)-3-hydroxyacyl-CoA = a (2E)-enoyl-CoA + H2O [RHEA:16105]
  a 4-saturated-(3S)-3-hydroxyacyl-CoA = a (3E)-enoyl-CoA + H2O [RHEA:20724]
  (3S)-3-hydroxybutanoyl-CoA = (3R)-3-hydroxybutanoyl-CoA [RHEA:21760]
  a (3Z)-enoyl-CoA = a 4-saturated (2E)-enoyl-CoA [RHEA:45900]
  a (3E)-enoyl-CoA = a 4-saturated (2E)-enoyl-CoA [RHEA:45228]
  Evidence for the pathway: by sequence model
Member: 3-ketoacyl-CoA thiolase, gene fadI (SCH_2391), UniProt Q57LW5, EC 2.3.1.16
  an acyl-CoA + acetyl-CoA = a 3-oxoacyl-CoA + CoA [RHEA:21564]
  Location: Cytoplasm
  Evidence for the pathway: by sequence model
Member: Fatty acid oxidation complex subunit alpha, gene fadJ (SCH_2390), UniProt Q57LW6, EC 4.2.1.17, 5.1.2.3, 1.1.1.35
  a (3S)-3-hydroxyacyl-CoA = a (2E)-enoyl-CoA + H2O [RHEA:16105]
  a 4-saturated-(3S)-3-hydroxyacyl-CoA = a (3E)-enoyl-CoA + H2O [RHEA:20724]
  a (3S)-3-hydroxyacyl-CoA + NAD(+) = a 3-oxoacyl-CoA + NADH + H(+) [RHEA:22432]
  (3S)-3-hydroxybutanoyl-CoA = (3R)-3-hydroxybutanoyl-CoA [RHEA:21760]
  Location: Cytoplasm
  Evidence for the pathway: by sequence model
